# FMN regulon

Organism: Staphylococcus carnosus subsp. carnosus TM300
Source: RegPrecise 3
Regulator type: RNA regulatory element
Size: 5 genes in 2 operons
Method: comparative genomics reconstruction; positions are relative to the first gene's start codon

Regulated operons:
Operon ribD-ribE-ribBA-ribH
  Element: GAAGACGTCATTAAA... at -176 (score 124.4)
  ribD (Sca_1375): Diaminohydroxyphosphoribosylaminopyrimidine deaminase (EC 3.5.4.26) / 5-amino-6-(5-phosphoribosylamino)uracil reductase (EC 1.1.1.193)
  ribE (Sca_1374): Riboflavin synthase alpha chain (EC 2.5.1.9)
  ribBA (Sca_1373): 3,4-dihydroxy-2-butanone 4-phosphate synthase / GTP cyclohydrolase II (EC 3.5.4.25)
  ribH (Sca_1372): 6,7-dimethyl-8-ribityllumazine synthase (EC 2.5.1.9)
Operon ribU
  Element: AGGGTTTATTTGTTG... at -61 (score 123.5)
  ribU (Sca_1116): Substrate-specific component RibU of riboflavin ECF transporter

Biological process: Riboflavin biosynthesis
Effector: Flavin mononucleotide
Regulator family: RF00050
Regulog: FMN - Staphylococcaceae
